Pathway: L-methionine biosynthesis via de novo pathway
Organism: Methanosalsum zhilinae (strain DSM 4017 / NBRC 107636 / OCM 62 / WeN5) (Methanohalophilus zhilinae)

Class: Amino-acid biosynthesis

Sub-pathway: O-acetyl-L-homoserine from L-homoserine
Step 1 of 1: Homoserine O-acetyltransferase, gene metXA (Mzhil_0824), UniProt F7XKY8, EC 2.3.1.31
  L-homoserine + acetyl-CoA = O-acetyl-L-homoserine + CoA [RHEA:13701] PMID:28581482
  Location: Cytoplasm
  Evidence for the pathway: by sequence model
